Organism: Xylella fastidiosa (strain M12)

Sub-pathway: isopentenyl diphosphate from 1-deoxy-D-xylulose 5-phosphate
Step 1 of 6: 1-deoxy-D-xylulose 5-phosphate reductoisomerase, gene dxr (Xfasm12_0359), UniProt B0U242, EC 1.1.1.267
  1-deoxy-D-xylulose 5-phosphate + NADPH + H(+) => 2-C-methyl-D-erythritol 4-phosphate + NADP(+) [RHEA:13717]
  Cofactors: Mg(2+), Mn(2+)
  Evidence for the pathway: by sequence model
Step 2 of 6: 2-C-methyl-D-erythritol 4-phosphate cytidylyltransferase, gene ispD (Xfasm12_0618), UniProt B0U660, EC 2.7.7.60
  2-C-methyl-D-erythritol 4-phosphate + CTP + H(+) = 4-CDP-2-C-methyl-D-erythritol + diphosphate [RHEA:13429]
  Evidence for the pathway: by sequence model
Step 6 of 6: 4-hydroxy-3-methylbut-2-enyl diphosphate reductase, gene ispH (Xfasm12_1576), UniProt B0U3Q7, EC 1.17.7.4
  isopentenyl diphosphate + 2 oxidized [2Fe-2S]-[ferredoxin] + H2O = (2E)-4-hydroxy-3-methylbut-2-enyl diphosphate + 2 reduced [2Fe-2S]-[ferredoxin] + 2 H(+) [RHEA:24488]
  dimethylallyl diphosphate + 2 oxidized [2Fe-2S]-[ferredoxin] + H2O = (2E)-4-hydroxy-3-methylbut-2-enyl diphosphate + 2 reduced [2Fe-2S]-[ferredoxin] + 2 H(+) [RHEA:24825]
  Cofactors: [4Fe-4S] cluster
  Evidence for the pathway: by sequence model

Pathway: isopentenyl diphosphate biosynthesis via DXP pathway (isoprenoid biosynthesis) in Xylella fastidiosa (strain M12).
